Organism: Homo sapiens
EC: 1.8.5.8
Location: Mitochondrion (Probable)
General function: Involved in oxidoreductase activity
Specific function: Catalyzes the oxidation of hydrogen sulfide, with the help of a quinone
Domains: Pyr_redox_2 (PF07992)

Associated metabolites:
FAD

Gene Ontology:
Function: oxidoreductase activity; catalytic activity
Process: oxidation reduction; metabolic process

References:
PMID 15489334, PMID 19608861, PMID 10810093, PMID 10224084

Protein: Sulfide:quinone oxidoreductase, mitochondrial (gene SQRDL, UniProt Q9Y6N5, HMDBP08291, locus 15q15)